Pathway: D-alanine biosynthesis
Organism: Delftia acidovorans (strain DSM 14801 / SPH-1)

Class: Amino-acid biosynthesis

Sub-pathway: D-alanine from L-alanine
Step 1 of 1: Alanine racemase, gene alr (Daci_0311), UniProt A9BR02, EC 5.1.1.1
  L-alanine = D-alanine [RHEA:20249]
  Cofactors: pyridoxal 5'-phosphate
  Function: Catalyzes the interconversion of L-alanine and D-alanine. May also act on other amino acids.
  Evidence for the pathway: by sequence model
